Reaction: O2 + 3,3',5,5'-Tetramethylbenzidine <-> 2 H2O + Oxidized donor (SABIO-RK)

Escherichia coli: laccase (EC 1.10.3.2), cueO (P36649).
  - O2 + 3,3',5,5'-Tetramethylbenzidine => Oxidized donor + H2O; cofactor Cu2+; rate law Michaelis-Menten; recombinant; pH 4, 30 °C; concentration(3,3',5,5'-Tetramethylbenzidine) 1.25e-05 to 0.0016 M, concentration(unknown compound) 0.001 mg/ml, Km(3,3',5,5'-Tetramethylbenzidine) 0.00031 ± 3e-05 M, kcat 3.9 ± 0.1433 s^-1
  - 3,3',5,5'-Tetramethylbenzidine + O2 => H2O + Oxidized donor; cofactor Cu2+; rate law Michaelis-Menten; recombinant; pH 4, 30 °C; concentration(3,3',5,5'-Tetramethylbenzidine) 1.25e-05 to 0.0016 M, kcat 0.7333 ± 0.02833 s^-1, Km(3,3',5,5'-Tetramethylbenzidine) 0.00018 ± 2e-05 M, concentration(unknown compound) 0.001 mg/ml